Organism: Homo sapiens
Source: miRTarBase
Content: experimentally tested microRNA to target interactions; genes are those of the organism named

Weak evidence from HITS-CLIP, PMID 19536157 (1):
VPREB1

Weak evidence from HITS-CLIP, PMID 23824327 (2):
- KIF26B (kinesin family member 26B)
- TET3 (tet methylcytosine dioxygenase 3)

Weak evidence from PAR-CLIP, PMID 22012620 (1):
FAM3C

microRNA: hsa-miR-3944-3p
